CDP-diacylglycerol degradation in Shigella sonnei (strain Ss046)

Class: Phospholipid metabolism

Sub-pathway: phosphatidate from CDP-diacylglycerol
Step 1 of 1: CDP-diacylglycerol pyrophosphatase, gene cdh (SSON_4087), UniProt Q3YV60, EC 3.6.1.26
  a CDP-1,2-diacyl-sn-glycerol + H2O = a 1,2-diacyl-sn-glycero-3-phosphate + CMP + 2 H(+) [RHEA:15221]
  Location: Cell inner membrane; Single-pass membrane protein
  Evidence for the pathway: by sequence model
